Tuba1a mouse PMID:32184299
GO-CAM causal activity model. Organism: Mus musculus.
Gene products: Tuba1a

Activities:
1. activity of Tuba1a [mutant phenotype: PMID 32184299]
   occurs in: neuron [PMID 32184299]
   part of: microtubule polymerization [PMID 32184299]
2. activity of Tuba1a [mutant phenotype: PMID 32184299]
   part of: intracellular protein transport [PMID 32184299]
3. activity of Tuba1a [mutant phenotype: PMID 32184299]
   part of: motor behavior [PMID 32184299]
4. activity of Tuba1a [mutant phenotype: PMID 32184299]
   part of: organelle transport along microtubule [PMID 32184299]
5. activity of Tuba1a [mutant phenotype: PMID 32184299]
   part of: synapse organization [PMID 32184299]